Pathway figure: Inhibition of COX-2 modulates multiple functional pathways during acute inflammation and pain
Paper: Rofecoxib modulates multiple gene expression pathways in a clinical model of acute inflammatory pain. Xiao-Min Wang, et al. Pain. ;128(1-2):136-147. PMC1894940, Figure 5
Candidate Homo sapiens genes, from OCR of the figure and alias matching: SOD2, ALOX12B, ALOX15B, ALOXE3, SOCS3, IL6, HPGD

Caption: Inhibition of COX-2 modulates multiple functional pathways during acute inflammation and pain. Theoretical schematic diagram depicts the genes and their pathway modulated by rofecoxib treatment during acute inflammation. Besides inhibiting COX-2 activity, rofecoxib may also produce its anti-inflammatory effect through (1) up-regulating annexins and SOD2 expression, which directly suppress the activity of phospholipase A2; (2) up-regulating SOCS3, which inhibit cytokine signaling by negative feedback regulation of JAK/STAT cascade; (3) down-regulation of the gene expression IL1 and C3. However, by shunting down the cyclooxygenase pathway and reducing COX-2-derived PGs production, rofecoxib may induce the over-expression of the pro-inflammatory mediators (4) leukotrienes (indicated by the thicker solid lines), and (5) IL6 and CCL2 (MCP-1). The latter may play a critical role in the development of the adverse effects attributed to COX-2 inhibitors. The solid lines indicate facilitation and the dashed lines indicate inhibition.
